EXOSC7: innate immunity interactions
Curated in InnateDB. Organism: Homo sapiens.

- AICDS physically associates with EXOSC7 (physical association). anti bait coimmunoprecipitation, B cell, Burkitt lymphoma cell line, PMID 21255825